Regulon: ArgR regulon
Species: Staphylococcus carnosus subsp. carnosus TM300
Database: RegPrecise 3
Biological process: Arginine biosynthesis; Arginine degradation
Effector: Arginine
Regulator family: ArgR
Regulator locus tag: Sca_1144
Regulog: ArgR - Staphylococcaceae
Regulator type: Transcription factor
Regulation mode: repressor
Size: 10 genes in 5 operons
Method: comparative genomics reconstruction; positions are relative to the first gene's start codon

Regulated operons:
Operon cudT
  Sites: AAGAATAATTATACAA at -282 (score 4.9); ATATATATTTATTCAT at -176 (score 5.1); TTGCATTATTATAAAT at -132 (score 4.5)
  cudT (Sca_2165): choline transporter
Operon artPQ-artM
  Sites: TTGCATATTAATACGT at -56 (score 4.4); ATGTATAATAATTCTG at -36 (score 4.2)
  artPQ (Sca_1432): Arginine ABC transporter, substrate-binding and permease protein
  artM (Sca_1431): Arginine ABC transporter, ATP-binding protein
Operon argR-recN
  Site: ATGTATAAATATTCGT at -34 (score 5.3)
  argR (Sca_1144): arginine repressor
  recN (Sca_1143): DNA repair protein
Operon argG-argH
  Site: TTGTATATTTATGTAA at -99 (score 4.3)
  argG (Sca_0569): argininosuccinate synthase
  argH (Sca_0568): argininosuccinate lyase
Operon arcA-arcD-arcR
  Site: ATAAATTAATATTCAT at -314 (score 4.8)
  arcA (Sca_2085): arginine deiminase
  arcD (Sca_2084): arginine/ornithine antiporter
  arcR (Sca_2083): transcription regulator of arginine catabolism, Crp/Fnr family
